spw (ZFIN:ZDB-GENE-070117-2376)
Organism: Danio rerio
Type: Gene Ontology causal activity model

Annotated activities:
- ZDB-GENE-070117-2376 acts causally upstream of or within ventricular system development [mutant phenotype: PMID 9007242]
- ZDB-GENE-070117-2376 acts causally upstream of or within central nervous system maturation [mutant phenotype: PMID 9007242]